Purine nucleoside salvage in Plasmodium falciparum (isolate 3D7)

Class: Purine metabolism

Member: Adenosine deaminase, gene ADA, UniProt Q8IJA9, EC 3.5.4.4, 3.5.4.31
  adenosine + H2O + H(+) = inosine + NH4(+) [RHEA:24408] PMID:19728741, PMID:31002765
  S-methyl-5'-thioadenosine + H2O + H(+) = S-methyl-5'-thioinosine + NH4(+) [RHEA:25025] PMID:19728741, PMID:31002765
  Cofactors: Zn(2+)
  Regulation: Inhibited by coformycin and methylthiocoformycin (MT-coformycin).
  Evidence for the pathway: curator inference (PMID:31002765)
Member: Purine nucleoside phosphorylase, gene PNP, UniProt Q8I3X4, EC 2.4.2.1, 2.4.2.44
  inosine + phosphate = alpha-D-ribose 1-phosphate + hypoxanthine [RHEA:27646] PMID:14982926, PMID:16131758, PMID:18957439, PMID:19575810, PMID:24416224, PMID:29440412
  guanosine + phosphate = alpha-D-ribose 1-phosphate + guanine [RHEA:13233] PMID:19575810
  2'-deoxyguanosine + phosphate = 2-deoxy-alpha-D-ribose 1-phosphate + guanine [RHEA:27738] PMID:19575810
  2'-deoxyinosine + phosphate = 2-deoxy-alpha-D-ribose 1-phosphate + hypoxanthine [RHEA:27750] PMID:19575810
  S-methyl-5'-thioinosine + phosphate = 5-(methylsulfanyl)-alpha-D-ribose 1-phosphate + hypoxanthine [RHEA:30643] PMID:14982926, PMID:18957439, PMID:24416224
  Regulation: Inhibited by Immucillin-H and 5'-methylthio-Immucillin-H (PubMed:14982926, PubMed:24416224). Inhibited by 5'-deaza-1'-aza-2c-deoxy-1'-(9-methylene)-Immucilin-G (DADMe-ImmG) (PubMed:29440412).
  Evidence for the pathway: experimental (PMID:14982926, PMID:16131758, PMID:18957439, PMID:19575810, PMID:24416224, PMID:29440412)
